1,4-dihydroxy-2-naphthoate biosynthesis in Shewanella sp. (strain W3-18-1)

Class: Quinol/quinone metabolism

Sub-pathway: 1,4-dihydroxy-2-naphthoate from chorismate
Step 2 of 7: 2-succinyl-5-enolpyruvyl-6-hydroxy-3-cyclohexene-1-carboxylate synthase, gene menD (Sputw3181_3898), UniProt A1RPV7, EC 2.2.1.9
  isochorismate + 2-oxoglutarate + H(+) = 5-enolpyruvoyl-6-hydroxy-2-succinyl-cyclohex-3-ene-1-carboxylate + CO2 [RHEA:25593]
  Cofactors: Mg(2+), Mn(2+), thiamine diphosphate
  Evidence for the pathway: by sequence model
